Regulated entity: RAD23B
Type: protein
Organism: Homo sapiens
Identifier: P54727
Protein name: Lysine-specific demethylase RAD23B

Curated causal relations that act on it:
- DDB1 (DNA damage-binding protein 1) up-regulates RAD23B (indirect).
  Evidence (PMID 24086044): GG-NER is initiated by the GG-NER specific factor XPC-RAD23B, in some cases with the help of UV-DDB (UV-damaged DNA-binding protein).
- DNA_damage (stimulus) up-regulates RAD23B (indirect).
  Evidence (PMID 24086043): GG-NER is initiated by the GG-NER specific factor XPC-RAD23B, in some cases with the help of UV-DDB (UV-damaged DNA-binding protein).
- ERCC6 (DNA excision repair protein ERCC-6) up-regulates the activity of RAD23B (indirect).
  Evidence (PMID 24086043): GG-NER is initiated by the GG-NER specific factor XPC-RAD23B, in some cases with the help of UV-DDB (UV-damaged DNA-binding protein). TC-NER is initiated by RNA polymerase stalled at a lesion with the help of TC-NER specific factors CSA, CSB, and XAB2. Both pathways require the core NER factors to complete the excision process The core NER dual incision reaction has been reconstituted in vitro with purified factors using XPC-RAD23B, TFIIH, XPA, RPA, XPG, and ERCC1-XPF (Aboussekhra et al. 1995; Mu et al. 1995; Araujo et al. 2000). The core NER dual incision reaction has been reconstituted in vitro with purified factors using XPC-RAD23B, TFIIH, XPA, RPA, XPG, and ERCC1-XPF (Aboussekhra et al. 1995; Mu et al. 1995; Araujo et al. 2000). Functional studies revealed that XPC-RAD23B is the initial damage recognition factor in this system, as the presence of XPC-RAD23B is required for assembly of the other core NER factors and progression through the NER pathway both in vitro and in vivo
- ERCC8 (DNA excision repair protein ERCC-8) up-regulates the activity of RAD23B (indirect).
  Evidence (PMID 24086043): GG-NER is initiated by the GG-NER specific factor XPC-RAD23B, in some cases with the help of UV-DDB (UV-damaged DNA-binding protein). TC-NER is initiated by RNA polymerase stalled at a lesion with the help of TC-NER specific factors CSA, CSB, and XAB2. Both pathways require the core NER factors to complete the excision process The core NER dual incision reaction has been reconstituted in vitro with purified factors using XPC-RAD23B, TFIIH, XPA, RPA, XPG, and ERCC1-XPF (Aboussekhra et al. 1995; Mu et al. 1995; Araujo et al. 2000). The core NER dual incision reaction has been reconstituted in vitro with purified factors using XPC-RAD23B, TFIIH, XPA, RPA, XPG, and ERCC1-XPF (Aboussekhra et al. 1995; Mu et al. 1995; Araujo et al. 2000). Functional studies revealed that XPC-RAD23B is the initial damage recognition factor in this system, as the presence of XPC-RAD23B is required for assembly of the other core NER factors and progression through the NER pathway both in vitro and in vivo
- XAB2 (Pre-mRNA-splicing factor SYF1) up-regulates the activity of RAD23B (indirect).
  Evidence (PMID 24086043): GG-NER is initiated by the GG-NER specific factor XPC-RAD23B, in some cases with the help of UV-DDB (UV-damaged DNA-binding protein). TC-NER is initiated by RNA polymerase stalled at a lesion with the help of TC-NER specific factors CSA, CSB, and XAB2. Both pathways require the core NER factors to complete the excision process The core NER dual incision reaction has been reconstituted in vitro with purified factors using XPC-RAD23B, TFIIH, XPA, RPA, XPG, and ERCC1-XPF (Aboussekhra et al. 1995; Mu et al. 1995; Araujo et al. 2000). The core NER dual incision reaction has been reconstituted in vitro with purified factors using XPC-RAD23B, TFIIH, XPA, RPA, XPG, and ERCC1-XPF (Aboussekhra et al. 1995; Mu et al. 1995; Araujo et al. 2000). Functional studies revealed that XPC-RAD23B is the initial damage recognition factor in this system, as the presence of XPC-RAD23B is required for assembly of the other core NER factors and progression through the NER pathway both in vitro and in vivo
- NGLY1 (Peptide-N(4)-(N-acetyl-beta-glucosaminyl)asparagine amidase) up-regulates the activity of RAD23B by binding.
  Evidence (PMID 16401726; Homo sapiens): The XPCB domain of Rad23 binds Png1, which in turn facilitates the substrate recognition of Rad23. Through interactions with Ub chains and the proteasome mediated by the UBA and UBL domains in Rad23, Rad23 facilitates substrate transfer to the proteasome.
- UBE3A (Ubiquitin-protein ligase E3A) destabilizes RAD23B by polyubiquitination.
  Evidence (PMID 10373495; Chlorocebus aethiops, COS-7 cell): Here we report the identification of HHR23A, one of the human homologues of the yeast DNA repair protein Rad23, as an E6-independent target of E6AP. E6AP-mediated ubiquitination and degradation of HHR23A and HHR23B.